Automatic matches of the figure's words to Homo sapiens gene names (unchecked): PLCD1, FGF22, FGF23, PLCG2, PLCG1, PLCD3, PLCB4, PLCZ1, PLCD4, MAPK3, PLCE1, PLCB2, VEGFD, PLCB3, FGF1, FGF5, FGF21, FGF6, VEGFA, VEGFB, FGF18, PLCB1, MAPK1, FGF13, VEGFC, FGF20, FGF2, FGF3, PGF, FRS2, FGF19, SRC, FGF14, FGF17, FGF16, FGF9, SH2D2A, FGF12, FGF7, FGF8, FGF10, FGF11, FGF4

Caption: Properties of VEGF, FGF, and PDGF receptors and their signaling. Schematic outline of receptors is shown. All three VEGF receptors are organized into an extracellular domain with seven Ig-like folds and a short kinase insert. Tyrosine phosphorylation sites have been identified at some positions. Key features of VEGFR2 signaling are the binding of the adaptor molecule TSAd to the kinase insert phosphorylation site Y951 and regulation of Src activation followed by opening of adherens junctions. A C-terminal phosphorylation site at Y1175 allows binding of PLCγ and signaling in the Erk pathway. FGF receptors are composed of three Ig-like loops extracellularly, a very short kinase insert, and signaling via FRS2, which associates to the FGFR without involvement of tyrosine phosphorylation sites. PLCγ is an important downstream signal transducer in FGF biology. PDGF receptors have five extracellular Ig-like loops and a long kinase insert. The PDGF receptors become phosphorylated at very many tyrosine residues in response to ligand binding and induce formation of several long signaling chains. Erk = extracellular regulated kinase; FRS2 = FGF receptor substrate 2; P = phosphate; PLCγ = phospholipase Cγ; TSAd = T cell specific adaptor.
Paper: Blood vessels as targets in tumor therapy. Lena Claesson-Welsh. Ups J Med Sci. 2012 May;117(2):178-186. PMC3339549, F2
Pathway figure: Properties of VEGF, FGF, and PDGF receptors and their signaling
